MNXR160161: reaction in the MetaNetX namespace

Reaction: (3R)-3-hydroxydecanoyl-[acp] (MNXM1093086) + NADP(+) (MNXM5) = 3-oxo-decanoyl-[acp] (MNXM1093446) + NADPH (MNXM738702)
Not balanced or not checked.
Compounds:
- (3R)-3-hydroxydecanoyl-[acp] (MNXM1093086; biggM:h3decacp)
- NADP(+) (MNXM5; chebi:58349), C21H25N7O17P3, charge -3, SMILES NC(=O)C1=CC=C[N+]([C@@H]2O[C@H](COP(=O)([O-])OP(=O)([O-])OC[C@H]3O[C@@H](N4C=NC5=C4N=CN=C5N)[C@H](OP(=O)([O-])[O-])[C@@H]3O)[C@@H](O)[C@H]2O)=C1
- 3-oxo-decanoyl-[acp] (MNXM1093446; biggM:o3xodecacp)
- NADPH (MNXM738702; chebi:57783), C21H26N7O17P3, charge -4, SMILES NC(=O)C1=CN([C@@H]2O[C@H](COP(=O)([O-])OP(=O)([O-])OC[C@H]3O[C@@H](N4C=NC5=C4N=CN=C5N)[C@H](OP(=O)([O-])[O-])[C@@H]3O)[C@@H](O)[C@H]2O)C=CC1

The same reaction in each source database:
- BiGG ODEC1: Nicotinamide adenine dinucleotide phosphate + (3R)-3-hydroxydecanoyl-[acp] = H+ + Nicotinamide adenine dinucleotide phosphate - reduced + 3-oxo-decanoyl-[acp]
